Possible Homo sapiens genes, matched automatically to the figure's text: VHL

Caption: The HIF pathway. (Left) Under normoxic conditions, PHD2 hydroxylates proline 531 of HIF-2α, which can then be recognized by VHL, targeting it for ubiquitylation and degradation. (Right) Under hypoxic conditions, PHD2 cannot hydroxylate HIF α subunits, allowing it to be stabilized and translocate to the nucleus to dimerize with ARNT; the HIF-α-ARNT complex in the nucleus triggers transcriptional activation at hypoxia response elements (HREs).
Paper: Cross-Species Insights Into Genomic Adaptations to Hypoxia. Matthew E. Pamenter, et al. Front Genet. 2020;11:743. PMC7387696, F3
Pathway figure: HIF pathway
